Pathway: protoheme biosynthesis
Organism: Salmonella dublin (strain CT_02021853)

Class: Porphyrin-containing compound metabolism

Sub-pathway: protoheme from protoporphyrin-IX
Step 1 of 1: Ferrochelatase, gene hemH (SeD_A0536), UniProt B5FLJ9, EC 4.98.1.1
  heme b + 2 H(+) = protoporphyrin IX + Fe(2+) [RHEA:22584]
  Location: Cytoplasm
  Function: Catalyzes the ferrous insertion into protoporphyrin IX.
  Evidence for the pathway: by sequence model
